PLCB2, phospholipase C, beta 2 (Macaca mulatta)

Lipid-related gene in the LIPID MAPS Proteome Database (LMP014606). Gene ID 701951. UniProt H9YV70.

Map Location: chromosome:7
EC Number: 3.1.4.11
Catalytic Activity: 1-phosphatidyl-1D-myo-inositol 4,5- bisphosphate + H(2)O = 1D-myo-inositol 1,4,5-trisphosphate + diacylglycerol.
Similarity: Contains 1 C2 domain.
Similarity: Contains 1 PI-PLC X-box domain.
Similarity: Contains 1 PI-PLC Y-box domain.
Similarity: Contains C2 domain.
Similarity: Contains Cdomain.
Similarity: Contains PI-PLC X-box domain.
Similarity: Contains PI-PLC Y-box domain.
KEGG pathways: Adrenergic signaling in cardiomyocytes; African trypanosomiasis; Alzheimer's disease; Amoebiasis; Calcium signaling pathway; cGMP-PKG signaling pathway; Chagas disease (American trypanosomiasis); Chemokine signaling pathway; Cholinergic synapse; Circadian entrainment; Dopaminergic synapse; Endocrine and other factor-regulated calcium reabsorption; Estrogen signaling pathway; Gap junction; Gastric acid secretion; Glutamatergic synapse; GnRH signaling pathway; Huntington's disease; Inflammatory mediator regulation of TRP channels; Inositol phosphate metabolism; Inositol phosphate metabolism, PI=> PIP2 => Ins(1,4,5)P3 => Ins(1,3,4,5)P4; Insulin secretion; Long-term depression; Long-term potentiation; Melanogenesis; Metabolic pathways; Oxytocin signaling pathway; Pancreatic secretion; Phosphatidylinositol signaling system; Platelet activation; Rap1 signaling pathway; Retrograde endocannabinoid signaling; Salivary secretion; Serotonergic synapse; Thyroid hormone signaling pathway; Thyroid hormone synthesis; Vascular smooth muscle contraction; Wnt signaling pathway
GO function: calcium ion binding (IEA); phosphatidylinositol phospholipase C activity (IEA); signal transducer activity (IEA)
GO process: intracellular signal transduction (IEA); lipid catabolic process (IEA)
Domains: 1-phosphatidylinositol 4,5-bisphosphate phosphodiesterase beta-2; C2 domain; EF-hand domain pair; PLC-beta, C-terminal; PLC-like phosphodiesterase, TIM beta/alpha-barrel domain; Phosphatidylinositol-4, 5-bisphosphate phosphodiesterase beta; Phosphoinositide phospholipase C family; Phospholipase C, phosphatidylinositol-specific , X domain; Phospholipase C, phosphatidylinositol-specific, Y domain; Phospholipase C, phosphoinositol-specific, EF-hand-like